Reaction: protochlorophyllide-a:ferredoxin C-8(1)-oxidoreductase
KEGG reaction R11519

Equation:
Protochlorophyllide + 2 Oxidized ferredoxin <=> Divinylprotochlorophyllide + 2 Reduced ferredoxin + 2 H+

Compounds:
H+ (C00080, H)
Reduced ferredoxin (C00138)
Oxidized ferredoxin (C00139)
Protochlorophyllide (C02880, C35H32MgN4O5)
Divinylprotochlorophyllide (C11831, C35H30MgN4O5)

Substrate-product pairs:
Protochlorophyllide / Divinylprotochlorophyllide (RC01376)

Pathways:
Porphyrin metabolism (map00860)
Metabolic pathways (map01100)

Enzymes:
3,8-divinyl protochlorophyllide a 8-vinyl-reductase (ferredoxin) (EC 1.3.7.13)

Orthologs:
3,8-divinyl protochlorophyllide a 8-vinyl-reductase (ferredoxin) (bciB, K21231)

Cross-references:
RHEA: 48899
